Pathway figure: Epigenetic Mechanisms Involved in HCV-Induced Hepatocellular Carcinoma (HCC)
Paper: Epigenetic Mechanisms Involved in HCV-Induced Hepatocellular Carcinoma (HCC). Pin Zhao, et al. Front Oncol. 2021;11:677926. PMC8320331, F2
Candidate Homo sapiens genes, from OCR of the figure and alias matching: LRP6, LRP5, CTNNB1, APC, CACNA1G, RASGRF2, CCND1, DUSP4, FAS, RXRA

Caption: Signaling pathways involved in HCV-induced HCC. The process of HCV-induced HCC involves in several signaling pathways, including Wnt signaling pathway, Ras/MAPK signaling pathway, p53 signaling pathway, JAK-STAT pathway, and PI3K-AKT pathway. For Wnt signaling pathway, HCV infection downregulates APC and Axin2 expression via hypermethylation, which activates LEF/TCF-dependent downstream genes, such as c-Myc, CCND1, and Cyclin and thus promotes cell proliferation and differentiation. The HCV-mediated activation of JAK-STAT pathway by decreasing SOCS1 and increasing IGF, STAT1 to forms a negative feedback and inhibits cell apoptosis. The downregulation of DUSP4, RASAL1, and RasGRF2 by HCV infection also stimulates Ras/MAPK signaling pathway for cell growth. IGF also activates PI3K-AKT pathway by reducing RXRA expression. p53 signaling pathway is also modulated by HCV infection through downregulation of P14, Reprimo and CASP8, preventing from cell cycle arrest and apoptosis. The crosstalk between different signaling pathways happens and cooperates for cell growth and tumorigenesis. The proteins with normal expression are black; the downregulated proteins, resulted from these gene promoters’ DNA methylation, are red and upregulated proteins for gene promoters’ DNA demethylation are green. APC, adenomatous polyposis coli; DUSP1, dual‐specificity phosphatase 1; JAK/STAT, Janus kinase-signal transducer and activator of transcription; IGF, insulin-like growth factor; CCND1, cyclin D1; SOCS1, suppressor of cytokine signaling 1; RASAL1, Ras protein activator like 1; RasGRF2, Ras protein-specific guanine nucleotide-releasing factor 2; CASP8, caspase 8; MAPK, mitogen-activated protein kinase.
